Possible Homo sapiens genes, matched automatically to the figure's text: CLTB, TFAP2A, CLTA, CLTC

Caption: Constitutive and activated protease-activated receptor-1 (PAR1) internalization are regulated by distinct mechanisms. Unactivated PAR1 cycles constitutively between the cell surface and an intracellular compartment, which generates an internal pool of uncleaved receptor that functions to rapidly resensitize cells after protease cleavage. In contrast, activated PAR1 is phosphorylated, internalized and sorted directly to lysosomes for degradation, a process critical for termination of activated receptor signalling. Both constitutive and activated PAR1 internalization occur through a clathrin- and dynamin-dependent pathway that is independent of β-arrestins. Rather than β-arrestins, the clathrin adaptor (protein) AP-2 binds directly to a tyrosine-based motif at the C-terminus of PAR1 to mediate constitutive internalization. Interestingly, PAR1 is basally ubiquitinated and ubiquitination appears to negatively regulate PAR1 constitutive internalization, perhaps by impeding AP-2 binding. In contrast, ubiquitination of activated PAR1 specifies a distinct clathrin-dependent internalization pathway that is independent of AP-2. However, both AP-2 and epsin, a clathrin adaptor that binds ubiquitin, mediate activated PAR1 internalization through clathrin-coated pits but precisely how this occurs remains to be determined. Moreover, deubiquitination of PAR1 occurs after activation through mechanisms that remain poorly understood.
Paper: Signal transduction by protease-activated receptors. Unice JK Soh, et al. Br J Pharmacol. 2010 May;160(2):191-203. PMC2874842, F3
Pathway figure: Constitutive and activated protease-activated receptor-1 (PAR1) internalization are regulated by distinct mechanisms
